Organism: Shewanella sediminis (strain HAW-EB3)

Sub-pathway: L-serine from 3-phospho-D-glycerate
Step 2 of 3: Phosphoserine aminotransferase, gene serC (Ssed_2302), UniProt A8FVN8, EC 2.6.1.52
  O-phospho-L-serine + 2-oxoglutarate = 3-phosphooxypyruvate + L-glutamate [RHEA:14329]
  4-(phosphooxy)-L-threonine + 2-oxoglutarate = (R)-3-hydroxy-2-oxo-4-phosphooxybutanoate + L-glutamate [RHEA:16573]
  Cofactors: pyridoxal 5'-phosphate
  Location: Cytoplasm
  Evidence for the pathway: by sequence model

Pathway: L-serine biosynthesis (amino-acid biosynthesis) in Shewanella sediminis (strain HAW-EB3).
